Renin cells in homeostasis, regeneration and immune defence mechanisms
Renin cells in homeostasis, regeneration and immune defence mechanisms. R. Ariel Gomez, et al. Nat Rev Nephrol. ;14(4):231-245. PMC5854538, F5

A decrease in perfusion pressure activates the renal baroreceptor, stimulating renin synthesis and release. A decrease in sodium chloride (NaCl) concentration at the macula densa stimulates renin synthesis and release. Activation of β-adrenergic receptors (β-ARs) present in juxtaglomerular cells induces renin synthesis and release via the cAMP pathway (inset). Generation of cAMP leads to activation of protein kinase A (PKA) and phosphorylation of CREB (cAMP-responsive element-binding protein), a transcription factor that binds CRE (cAMP-responsive element) and activates renin transcription. Angiotensin II inhibits renin synthesis and release (through a negative feedback loop) via activation of the type-1 angiotensin II receptor (AT1R; also known as AGTR1) and by increasing blood pressure. AC, adenyl cyclase; CBP, CREB-binding protein; Gsα, stimulatory G protein subunit α.

Automatic matches of the figure's words to Homo sapiens gene names (unchecked): ADCY2, ADCY3, ADCY5, CREB3L2, CREB3L4, ATF1, ADCY8, ADCY9, ADCY6, ADCY7, CREB1, ATF2, CREM, ADCY1, CREB3L1, CREB5, EP300, CREB3L3, ADCY10, OPN1LW, CREB3, ADCY4, PRKACA, PRKACB, PRKAR1A, PRKAR2B, PRKAR2A, PRKACG, PRKAR1B
